N-Hydroxy-L-aspartate
KEGG compound C22380
Also called: Hydroxyaspartic acid

## Properties
- Formula: C4H7NO5
- Exact mass: 149.0324
- Mol weight: 149.1021

## Reactions
- L-Aspartate + NADPH + H+ + Oxygen <=> N-Hydroxy-L-aspartate + NADP+ + H2O (R12908, EC 1.14.13.248)
- N-Hydroxy-L-aspartate + NADPH + H+ + Oxygen <=> N,N-Dihydroxy-L-aspartate + NADP+ + H2O (R12909, EC 1.14.13.248)

## Cross-references
- CAS: 90625-36-8
